Organism: Homo sapiens
Source: CollecTRI2
Regulator class: other regulator or complex
Content: signed links from curated resources and from text mining of abstracts (ExTRI2); counts in brackets are statements of an increase or a decrease

Activated targets (2):
- ITGB1 (integrin subunit beta 1): GOA
- ARHGDIA (Rho GDP dissociation inhibitor alpha): GOA

Repressed targets (1):
- SRF (serum response factor): GOA

Regulator: PPM1F (protein phosphatase, Mg2+/Mn2+ dependent 1F)
